MIBiG BGC0000106: naphthomycin A

Organism: Streptomyces sp. CS (NCBI taxon 876169)
Biosynthetic class: PKS
Locus: GQ452266.1. Evidence linking the locus to the compound: Knock-out studies
Annotation: completeness unknown, quality questionable.

Compounds
- naphthomycin A: C40H46ClNO9, 719.2861 Da; SMILES C[C@H]1\C=C\C=C/C=C(C)\C(=O)NC2=C(Cl)C(=O)C3=C(C=C(C)C(O)=C3C(=O)\C(C)=C\[C@H](C)[C@@H](O)[C@@H](C)\C=C\[C@@H](O)C\C=C(C)\C(=O)C[C@@H]1O)C2=O; bioactivity: antibacterial, cytotoxic; database ids npatlas:NPA0326

Genes, in cluster order
- ADM46349.1: ATP/GTP-binding protein
- ADM46350.1: ATP/GTP-binding protein
- ADM46351.1: hypothetical protein
- ADM46352.1: protoporphyrinogen oxidase
- ADM46353.1: transcriptional regulator. predicted role: regulatory
- ADM46354.1: acyl carrier protein phosphodiesterase
- ADM46355.1: cytochrome P450-like protein. predicted role: biosynthetic, additional; domains p450
- natA (ADM46356.1): polyketide synthase. predicted role: biosynthetic; domain order CAL_domain - ACP - PKS_KS(Modular-KS) - PKS_AT - PKS_DH - PKS_KR - ACP - PKS_KS(Modular-KS) - PKS_AT - PKS_DH - ACP - PKS_KS(Modular-KS) - PKS_AT - PKS_KR - ACP - PKS_Docking_Cterm
- natB (ADM46357.1): polyketide synthase. predicted role: biosynthetic; domain order PKS_KS(Modular-KS) - PKS_AT - PKS_DH - PKS_KR - PKS_PP - PKS_KS(Modular-KS) - PKS_AT - PKS_DH - PKS_KR - ACP - PKS_KS(Modular-KS) - PKS_AT - PKS_DH - PKS_KR - PKS_PP - PKS_Docking_Cterm
- natC (ADM46358.1): polyketide synthase. predicted role: biosynthetic; domain order PKS_Docking_Nterm - PKS_KS(Modular-KS) - PKS_AT - PKS_DH - PKS_KR - PKS_PP - PKS_KS(Modular-KS) - PKS_AT - PKS_DH - PKS_KR - PKS_PP - PKS_KS(Modular-KS) - PKS_AT - PKS_DH - PKS_KR - PKS_PP - PKS_Docking_Cterm
- natD (ADM46359.1): polyketide synthase. predicted role: biosynthetic; domain order PKS_Docking_Nterm - PKS_KS(Modular-KS) - PKS_AT - PKS_DH - PKS_KR - PKS_PP - PKS_KS(Modular-KS) - PKS_AT - PKS_DH - PKS_KR - ACP - PKS_Docking_Cterm
- natE (ADM46360.1): polyketide synthase. predicted role: biosynthetic; domain order PKS_KS(Modular-KS) - PKS_AT - PKS_DH - PKS_KR - PKS_PP - PKS_KS(Modular-KS) - PKS_AT - PKS_DH - PKS_KR - PKS_PP
- natF (ADM46361.1): amide synthase
- nat1 (ADM46362.1): halogenase. predicted role: biosynthetic, additional; domains DAO, Trp_halogenase
- natG (ADM46363.1): 3-dehydroquinate synthase. predicted role: biosynthetic, additional; domains Fe-ADH, DHQ_synthase
- natH (ADM46364.1): DAHP synthase
- natI (ADM46365.1): shikimate/quinate dehydrogenase. predicted role: biosynthetic, additional; domains ThiF
- natK (ADM46366.1): 3-amino-5-hydroxybenzoic acid synthase. predicted role: biosynthetic, additional; domain order Aminotran_1_2
- natL (ADM46367.1): oxidoreductase. predicted role: biosynthetic, additional
- natM (ADM46368.1): phosphatase. predicted role: biosynthetic, additional
- natN (ADM46369.1): glucose kinase. predicted role: other
- nat2 (ADM46370.1): FAD-dependent oxidoreductase. predicted role: biosynthetic, additional; domains DAO
- natR (ADM46371.1): thioesterase. predicted role: biosynthetic, additional; domain order Thioesterase
- nat4 (ADM46372.1): membrane ion antiporter. predicted role: transport
- natJ (ADM46373.1): aminodehydroquinate dehydratase
- nat5 (ADM46374.1): putative alpha/beta fold family protein. predicted role: biosynthetic, additional; domains PF00561, Abhydrolase_6
- nat6 (ADM46375.1): activator of Hsp90 ATPase. domain order Polyketide_cyc2
- nat7 (ADM46376.1): metallopeptidase
- nat8 (ADM46377.1): gntr family transcriptional regulator. predicted role: regulatory
- nat9 (ADM46378.1): amino-acid permease transmembrane protein. predicted role: biosynthetic, additional
- nat10 (ADM46379.1): hydrolase
- nat11 (ADM46380.1): magnesium or manganese-dependent protein phosphatase. predicted role: other

References: PMID 21614382